Text mining of the figure suggests these Homo sapiens genes: EGF, DPAGT1, EGFR, GSK3B, CIP2A, CTNNB1, CCND1, 107966124

Caption: The activation of the canonical Wnt pathway in head and neck cancers is mediated by various factors. The synthesis of Wnt ligands is enhanced, which is related to the elevated activity of enzymes responsible for post-translational modifications—glycosylation and palmitoylation. The increased activity of Wnt ligands results from the reduced expression of extracellular Wnt antagonists. After secretion, Wnt ligands activate FZD/LRP receptors, which destabilizes the destruction complex, which can no longer phosphorylate β-catenin and stimulate its degradation. The destabilization of the destruction complex may also be mediated by the activation/overexpression of other molecular factors (e.g., EGFR, PI3K, c-MET, CIP2A), including HPV infection (details provided in the text). The resulting translocation of β-catenin to the nucleus activates TCF/LEF-mediated transcription of WRE-regulated genes, which relies on the cooperation with histone modifying proteins (MLL, CBP).
Paper: The Significance of the Dysregulation of Canonical Wnt Signaling in Head and Neck Squamous Cell Carcinomas. Jarosław Paluszczak. Cells. 2020 Mar;9(3):723. PMC7140616, Figure 2
Pathway figure: Activation of the canonical Wnt pathway in head and neck cancers is mediated by various factors
